MNXR162435: S adenosylmethioninetRNA ribosyltransferase isomerase trnahis

Reaction: L Histidyl tRNA His preQ1 modified + S-adenosyl-L-methionine = L Histidyl tRNA His epoxyqueuosine34 + adenine + L-methionine
Not balanced or not checked.
Compounds:
- L Histidyl tRNA His preQ1 modified (MNXM1094313; biggM:trnahis_preq34)
- S-adenosyl-L-methionine (MNXM1363767; chebi:59789), C15H23N6O5S, charge 1, SMILES C[S+](CC[C@H]([NH3+])C(=O)[O-])C[C@H]1O[C@@H](N2C=NC3=C2N=CN=C3N)[C@H](O)[C@@H]1O
- L Histidyl tRNA His epoxyqueuosine34 (MNXM1094315; biggM:trnahisqo)
- adenine (MNXM168; chebi:16708), C5H5N5, charge 0, SMILES NC1=C2N=CNC2=NC=N1
- L-methionine (MNXM738804; chebi:57844), C5H11NO2S, charge 0, SMILES CSCC[C@H]([NH3+])C(=O)[O-]

The same reaction in each source database:
- BiGG QUEA1 (S adenosylmethioninetRNA ribosyltransferase isomerase trnahis): Adenine + 2 H+ + L-Methionine + L Histidyl tRNA His  epoxyqueuosine34 = S-Adenosyl-L-methionine + L Histidyl tRNA His  preQ1 modified
